Atrazine degradation

ModelSEED model template for Gram-negative bacteria, version 7. Each reaction is followed by the functional roles that bring it into a model.

Urea <=> H2O + Cyanamide (rxn00564; conditional)
H2O + H+ + N-Isopropylammelide <=> Cyanuric acid + 2-Propanamine (rxn03846; conditional)
2 H2O + Cyanuric acid => H+ + H2CO3 + Biuret (rxn03847; conditional)
H2O + Biuret <=> NH3 + Allophanate (rxn03849; conditional)
O2 + 2 Atrazine => 2 Acetone + 2 Deisopropylatrazine (rxn03850; conditional)
O2 + 2 Deisopropylatrazine => 2 Acetaldehyde + 2 Deisopropyldeethylatrazine (rxn03853; conditional)
O2 + 2 Atrazine => 2 Acetaldehyde + 2 Deethylatrazine (rxn03851; conditional)
O2 + 2 Deethylatrazine => 2 Acetone + 2 Deisopropyldeethylatrazine (rxn03854; conditional)
H2O + H+ + Deisopropyldeethylatrazine <=> NH3 + 2-Chloro-4-hydroxy-6-amino-1,3,5-triazine (rxn03855; gapfilling)
H2O + H+ + Melamine <=> NH3 + Ammeline (rxn04777; gapfilling)
H2O + H+ + Ammeline <=> NH3 + Ammelide (rxn04778; conditional)
H2O + H+ + Ammelide <=> NH3 + Cyanuric acid (rxn04776; conditional)
H2O + H+ + Cyromazine <=> NH3 + N-Cyclopropylammeline (rxn04779; conditional)
H2O + H+ + N-Cyclopropylammeline <=> NH3 + N-Cyclopropylammelide (rxn04780; conditional)
H2O + H+ + N-Cyclopropylammelide <=> Cyanuric acid + Cyclopropylamine (rxn04781; conditional)
H2O + Atrazine <=> H+ + Cl- + Hydroxyatrazine (rxn06933; conditional)
H2O + 2-Chloro-4-hydroxy-6-amino-1,3,5-triazine <=> H+ + Cl- + Ammelide (rxn07177; conditional)
H2O + H+ + Hydroxyatrazine <=> Ethylamine + N-Isopropylammelide (rxn03845; conditional)
H2O + H+ + 2,4-Dihydroxy-6-(N'-ethyl)amino-1,3,5-triazine <=> Ethylamine + Cyanuric acid (rxn03858; conditional)
H2O + H+ + Deisopropylhydroxyatrazine <=> NH3 + 2,4-Dihydroxy-6-(N'-ethyl)amino-1,3,5-triazine (rxn03859; conditional)
H2O + Deisopropylatrazine <=> H+ + Cl- + Deisopropylhydroxyatrazine (rxn06935; conditional)